Reaction: NADH (MNXM10) + Phellandral (MNXM74856) = hotrienol (MNXM56668) + NAD(+) (MNXM8)
Not balanced or not checked.
Compounds:
- NADH (MNXM10; chebi:57945), C21H27N7O14P2, charge -2, SMILES NC(=O)C1=CN([C@@H]2O[C@H](COP(=O)([O-])OP(=O)([O-])OC[C@H]3O[C@@H](N4C=NC5=C4N=CN=C5N)[C@H](O)[C@@H]3O)[C@@H](O)[C@H]2O)C=CC1
- Phellandral (MNXM74856; chebi:167401), C10H16O, charge 0, SMILES CC(C)C1CC=C(C=O)CC1
- hotrienol (MNXM56668; chebi:177384), C10H16O, charge 0, SMILES C=CC(C)(O)C/C=C/C(=C)C
- NAD(+) (MNXM8; chebi:57540), C21H26N7O14P2, charge -1, SMILES NC(=O)C1=CC=C[N+]([C@@H]2O[C@H](COP(=O)([O-])OP(=O)([O-])OC[C@H]3O[C@@H](N4C=NC5=C4N=CN=C5N)[C@H](O)[C@@H]3O)[C@@H](O)[C@H]2O)=C1

The same reaction in each source database:
- ModelSEED: NAD + H+ + hotrienol = NADH + 4-isopropylcyclohexenecarbaldehyde

Names: alcohol dehydrogenase [NAD(P)+]; ALCOHOL-DEHYDROGENASE-NADP+-RXN.c.metaexp.CPD-12467_CPD-7983_NAD_NADH; alcohol dehydrogenase [NAD(P)]; alcohol:NAD(P)+ oxidoreductase; aldehyde reductase (NADPH/NADH); retinal reductase; alcohol dehydrogenase [NAD(P)(+)]
EC numbers: 1.1.1.71 (alcohol dehydrogenase [NAD(P)(+)])
Source identifiers: ModelSEED rxn35899
MetaNetX MNXR181235
